Caption: Schematic diagram of PDCoV-induced disruption of the intestinal mucosal barrier. The Notch signaling pathway is activated, goblet cell differentiation is inhibited, and mucosal secretion decreases. ↑, upregulation; ↓, downregulation.
Paper: Porcine Deltacoronavirus Infection Disrupts the Intestinal Mucosal Barrier and Inhibits Intestinal Stem Cell Differentiation to Goblet Cells via the Notch Signaling Pathway. Shuai Zhang, et al. J Virol. 2023 Jun;97(6):e00689-23. PMC10308910, F6
Pathway figure: Porcine Deltacoronavirus Infection Disrupts the Intestinal Mucosal Barrier and Inhibits Intestinal Stem Cell Differentiation to Goblet Cells via the Notch Signaling Pathway
